EC 1.1.1.113: L-xylose 1-dehydrogenase

Reaction catalysed:
- L-xylose + NADP(+) = L-xylono-1,4-lactone + NADPH + H(+)
Comments:
- Also oxidizes D-arabinose and D-lyxose.
Class: Oxidoreductases (EC 1.-.-.-) > Acting on the CH-OH group of donors (EC 1.1.-.-) > With NAD(+) or NADP(+) as acceptor (EC 1.1.1.-)
Rhea reactions: L-xylose + NADP(+) = L-xylono-1,4-lactone + NADPH + H(+) (RHEA:15789)
